MNXR196971: reaction in the MetaNetX namespace

Reaction: tirandamycin F + Acceptor = tirandamycin D + a reduced two electron carrier
Not balanced or not checked.
Compounds:
- tirandamycin F (MNXM1368544; metacycM:CPD-18219), C22H29NO6, charge 0, SMILES CC1=C[C@H](O)C2OC1(C)O[C@H]([C@H](C)/C=C(C)/C=C/C(O)=C1\C(=O)CNC1=O)[C@H]2C
- Acceptor (MNXM8975; keggC:C00028)
- tirandamycin D (MNXM1368650; metacycM:CPD-18218), C22H27NO6, charge 0, SMILES CC1=CC(=O)C2OC1(C)O[C@H]([C@H](C)/C=C(C)/C=C/C(O)=C1\C(=O)CNC1=O)[C@H]2C
- a reduced two electron carrier (MNXM36; metacycM:Donor-H2), H4*, charge 0, SMILES [H][*]([H])([H])[H]

The same reaction in each source database:
- MetaCyc RXN-16895: tirandamycin F + an oxidized electron carrier = tirandamycin D + a reduced two electron carrier
